DAGLA (Homo sapiens): relations recorded in HumanCyc
Pathway Commons derived these pairs by rule from the database's reactions. Any PMIDs belong to those reactions, and may not test the pair.

DAGLA catalyses a step that follows the step catalysed by PLCB2 [PMID 1333955, 1374290, 1376928, 1599430, 1644792, 1705565 and 23 more]; PLCB3 [PMID 1333955, 1374290, 1376928, 1599430, 1644792, 1705565 and 23 more]; PLCB4 [PMID 1333955, 1644792, 2550068, 2841328, 7890667, 8407970 and 15 more]; PLCD1 [PMID 1333955, 1644792, 2550068, 2841328, 7890667, 8407970 and 16 more]; PLCD3 [PMID 1333955, 1644792, 2550068, 2841328, 7890667, 8407970 and 15 more]; PLCD4 [PMID 14610053]; PLCE1 [PMID 1333955, 1644792, 2550068, 2841328, 7890667, 8407970 and 15 more]; PLCG1 [PMID 1333955, 1644792, 2550068, 2841328, 7890667, 8050374 and 18 more]; PLCG2 [PMID 1333955, 1374290, 1376928, 1599430, 1644792, 1705565 and 24 more]; PLCH1 [PMID 1333955, 1644792, 2550068, 2841328, 7890667, 8407970 and 15 more]; PLCH2 [PMID 1333955, 1644792, 2550068, 2841328, 7890667, 8407970 and 15 more]; PLCZ1 [PMID 1333955, 1644792, 2550068, 2841328, 7890667, 8407970 and 15 more]; PLPP1 [PMID 14610053]; PLPP2 [PMID 14610053]; PLPP3 [PMID 14610053]; PLPP4 [PMID 14610053, 17590538]; PLPPR2 [PMID 14610053]; PLPPR3 [PMID 14610053]; PLPPR4 [PMID 14610053]; SAMD8 [PMID 14610053]; SGMS1 [PMID 14610053, 17449912]; SGMS2 [PMID 4339164, 4817756, 10348910, 14610053, 14685263, 17449912 and 4 more].
DAGLA catalyses a step that precedes the step catalysed by MOGAT1 [PMID 14610053]; MOGAT2 [PMID 14610053]; MOGAT3 [PMID 14610053].